Kcnq2 mouse PMID:23977150
Organism: Mus musculus
Type: Gene Ontology causal activity model

Activities:
1. activity of Kcnq2 [PMID 23977150]
   occurs in: embryo [PMID 23977150]
   is causally upstream of or within gene expression [PMID 23977150]
2. activity of Kcnq2 [PMID 23977150]
   occurs in: embryo [PMID 23977150]
   is causally upstream of or within transmission of nerve impulse [PMID 23977150]

Gene products: Kcnq2